beta-erythroidine
Gallus gallus, Comparative Toxicogenomics Database, MeSH C004873

Interactions in context:
- beta-erythroidine binds to and results in decreased activity of [CHRNA2 protein binds to CHRNA5 protein binds to CHRNB2 protein] (PMID 10908297)
- beta-erythroidine binds to and results in decreased activity of [CHRNA4 protein binds to CHRNB2 protein] (PMID 10908297)
